NsrR regulon
Phenylobacterium zucineum HLK1, RegPrecise 3

Biological process: Nitrosative stress response
Effector: Nitric oxide
Regulator family: Rrf2
Regulator locus tag: PHZ_c3177
Regulog: NsrR - Caulobacterales
Regulator type: Transcription factor
Regulation mode: repressor
Size: 2 genes in 1 operons
Method: comparative genomics reconstruction; positions are relative to the first gene's start codon

Regulated operons:
Operon coxA-nsrR
  Site: AGATGTATCCCCGATATATCT at -41 (score 2.7)
  coxA (PHZ_c3176): Cytochrome c oxidase polypeptide I (EC 1.9.3.1)
  nsrR (PHZ_c3177): Nitrite-sensitive transcriptional repressor NsrR
